FBXO11: innate immunity interactions
Curated in InnateDB. Organism: Homo sapiens.

- CUL1 physically associates with FBXO11 (physical association). anti tag coimmunoprecipitation, epithelial cell, embryonic kidney cell line, PMID 21145461